MNXR146905: acyl-CoA hydrolase

Reaction: CoA (MNXM727276) + a carboxylate (MNXM739617) = an acyl-CoA (MNXM729253) + H2O (WATER)
Not balanced or not checked.
Compounds:
- CoA (MNXM727276; chebi:57287), C21H32N7O16P3S, charge -4, SMILES CC(C)(COP(=O)([O-])OP(=O)([O-])OC[C@H]1O[C@@H](N2C=NC3=C2N=CN=C3N)[C@H](O)[C@@H]1OP(=O)([O-])[O-])[C@@H](O)C(=O)NCCC(=O)NCCS
- a carboxylate (MNXM739617; metacycM:Carboxylates), CO2*, charge -1, SMILES [*]C(=O)[O-]
- an acyl-CoA (MNXM729253; metacycM:ACYL-COA), C22H31N7O17P3S*, charge -4, SMILES [*]C(=O)SCCNC(=O)CCNC(=O)[C@H](O)C(C)(C)COP(=O)([O-])OP(=O)([O-])OC[C@H]1O[C@@H](N2C=NC3=C2N=CN=C3N)[C@H](O)[C@@H]1OP(=O)([O-])[O-]
- H2O (WATER; mnx:WATER), H2O, charge 0, SMILES [H]O[H]
EC numbers: 3.1.2.20 (acyl-CoA hydrolase)

The same reaction in each source database:
- MetaCyc ACYL-COA-HYDROLASE-RXN: an acyl-CoA + H2O => coenzyme A + a carboxylate + H+
